Pathway: oxidative phosphorylation
Organism: Saimiri sciureus (Common squirrel monkey)

Class: Energy metabolism

Member: Cytochrome c oxidase subunit 4 isoform 1, mitochondrial, gene COX4I1, UniProt O46582
  Location: Mitochondrion inner membrane; Single-pass membrane protein
  Function: Component of the cytochrome c oxidase, the last enzyme in the mitochondrial electron transport chain which drives oxidative phosphorylation. The respiratory chain contains 3 multisubunit complexes succinate dehydrogenase (complex II, CII), ubiquinol-cytochrome c oxidoreductase (cytochrome b-c1 complex, complex III, CIII) and cytochrome c oxidase (complex IV, CIV), that cooperate to transfer electrons derived from NADH and succinate to molecular oxygen, creating an electrochemical gradient over the inner membrane that drives transmembrane transport and the ATP synthase. Cytochrome c oxidase is the component of the respiratory chain that catalyzes the reduction of oxygen to water. Electrons originating from reduced cytochrome c in the intermembrane space (IMS) are transferred via the dinuclear copper A center (CU(A)) of subunit 2 and heme A of subunit 1 to the active site in subunit 1, a binuclear center (BNC) formed by heme A3 and copper B (CU(B)). The BNC reduces molecular oxygen to 2 water molecules using 4 electrons from cytochrome c in the IMS and 4 protons from the mitochondrial matrix.
  Evidence for the pathway: by similarity
Member: Cytochrome c oxidase subunit 5A, mitochondrial, gene COX5A, UniProt Q53CG1
  Location: Mitochondrion inner membrane; Peripheral membrane protein; Matrix side
  Function: Component of the cytochrome c oxidase, the last enzyme in the mitochondrial electron transport chain which drives oxidative phosphorylation. The respiratory chain contains 3 multisubunit complexes succinate dehydrogenase (complex II, CII), ubiquinol-cytochrome c oxidoreductase (cytochrome b-c1 complex, complex III, CIII) and cytochrome c oxidase (complex IV, CIV), that cooperate to transfer electrons derived from NADH and succinate to molecular oxygen, creating an electrochemical gradient over the inner membrane that drives transmembrane transport and the ATP synthase. Cytochrome c oxidase is the component of the respiratory chain that catalyzes the reduction of oxygen to water. Electrons originating from reduced cytochrome c in the intermembrane space (IMS) are transferred via the dinuclear copper A center (CU(A)) of subunit 2 and heme A of subunit 1 to the active site in subunit 1, a binuclear center (BNC) formed by heme A3 and copper B (CU(B)). The BNC reduces molecular oxygen to 2 water molecules using 4 electrons from cytochrome c in the IMS and 4 protons from the mitochondrial matrix.
  Evidence for the pathway: by similarity
Member: Cytochrome c oxidase subunit 6C, gene COX6C, UniProt Q7YRJ9
  Location: Mitochondrion inner membrane; Single-pass membrane protein
  Function: Component of the cytochrome c oxidase, the last enzyme in the mitochondrial electron transport chain which drives oxidative phosphorylation. The respiratory chain contains 3 multisubunit complexes succinate dehydrogenase (complex II, CII), ubiquinol-cytochrome c oxidoreductase (cytochrome b-c1 complex, complex III, CIII) and cytochrome c oxidase (complex IV, CIV), that cooperate to transfer electrons derived from NADH and succinate to molecular oxygen, creating an electrochemical gradient over the inner membrane that drives transmembrane transport and the ATP synthase. Cytochrome c oxidase is the component of the respiratory chain that catalyzes the reduction of oxygen to water. Electrons originating from reduced cytochrome c in the intermembrane space (IMS) are transferred via the dinuclear copper A center (CU(A)) of subunit 2 and heme A of subunit 1 to the active site in subunit 1, a binuclear center (BNC) formed by heme A3 and copper B (CU(B)). The BNC reduces molecular oxygen to 2 water molecules using 4 electrons from cytochrome c in the IMS and 4 protons from the mitochondrial matrix.
  Evidence for the pathway: by similarity
Member: Cytochrome c oxidase subunit 7A1, mitochondrial, gene COX7A1, UniProt Q53CF6
  Location: Mitochondrion inner membrane; Single-pass membrane protein
  Function: Component of the mitochondrial respiratory complex IV (CIV, also named cytochrome c oxidase complex), the last enzyme in the mitochondrial electron transport chain which drives oxidative phosphorylation (By similarity). The CIV complex is the component of the respiratory chain that catalyzes the reduction of oxygen to water (By similarity). Acts as an assembly factor that specifically drives the homodimerization of CIV complexes, mediating the formation of mitochondrial respiratory supercomplexes (respirasomes) containing two CIV: supercomplxes with two molecules of CIV show improved activity (By similarity). Despite being highly expressed in brown adipose tissue, not required for thermogenesis (By similarity).
  Evidence for the pathway: by similarity
Member: Cytochrome c oxidase subunit 7C, mitochondrial, gene COX7C, UniProt Q53CF9
  Location: Mitochondrion inner membrane; Single-pass membrane protein
  Function: Component of the cytochrome c oxidase, the last enzyme in the mitochondrial electron transport chain which drives oxidative phosphorylation. The respiratory chain contains 3 multisubunit complexes succinate dehydrogenase (complex II, CII), ubiquinol-cytochrome c oxidoreductase (cytochrome b-c1 complex, complex III, CIII) and cytochrome c oxidase (complex IV, CIV), that cooperate to transfer electrons derived from NADH and succinate to molecular oxygen, creating an electrochemical gradient over the inner membrane that drives transmembrane transport and the ATP synthase. Cytochrome c oxidase is the component of the respiratory chain that catalyzes the reduction of oxygen to water. Electrons originating from reduced cytochrome c in the intermembrane space (IMS) are transferred via the dinuclear copper A center (CU(A)) of subunit 2 and heme A of subunit 1 to the active site in subunit 1, a binuclear center (BNC) formed by heme A3 and copper B (CU(B)). The BNC reduces molecular oxygen to 2 water molecules using 4 electrons from cytochrome c in the IMS and 4 protons from the mitochondrial matrix.
  Evidence for the pathway: by similarity
Member: Cytochrome c oxidase subunit 8A, mitochondrial, gene COX8A, UniProt Q863G5
  Location: Mitochondrion inner membrane; Single-pass membrane protein
  Function: Component of the cytochrome c oxidase, the last enzyme in the mitochondrial electron transport chain which drives oxidative phosphorylation. The respiratory chain contains 3 multisubunit complexes succinate dehydrogenase (complex II, CII), ubiquinol-cytochrome c oxidoreductase (cytochrome b-c1 complex, complex III, CIII) and cytochrome c oxidase (complex IV, CIV), that cooperate to transfer electrons derived from NADH and succinate to molecular oxygen, creating an electrochemical gradient over the inner membrane that drives transmembrane transport and the ATP synthase. Cytochrome c oxidase is the component of the respiratory chain that catalyzes the reduction of oxygen to water. Electrons originating from reduced cytochrome c in the intermembrane space (IMS) are transferred via the dinuclear copper A center (CU(A)) of subunit 2 and heme A of subunit 1 to the active site in subunit 1, a binuclear center (BNC) formed by heme A3 and copper B (CU(B)). The BNC reduces molecular oxygen to 2 water molecules using 4 electrons from cytochrome c in the IMS and 4 protons from the mitochondrial matrix.
  Evidence for the pathway: by similarity
